Wnt/Beta-catenin signaling pathway
Improving diagnosis, prognosis and prediction by using biomarkers in CRC patients. Taxiarchis Konstantinos Nikolouzakis, et al. Oncol Rep. 2018 Jun;39(6):2455-2472. PMC5983921, Figure 3

Wnt/β-catenin signaling pathway. When Wnt is present, it binds to FzR and LRP5 receptor. Dsh enables the phosphorylation of GSK-3β and CK1, resulting in the binding of axin. Following to accumulation of β-catenin and translocation to the nucleus, it binds to various factors in order to modulate the transcription of target-genes. These processes lead to antiapoptotic results and promote cellular proliferation. FzR, frizzled receptor; LRP5, low-density lipoprotein receptor-related protein 5; GCSK3-β, glycogen-synthase kinase 3β; CK1, casein kinase 1; ZNRF3, zinc and ring finger 3; APC, adenomatosis polyposis coli; Pygo, pygopus; Bcl9, B-cell CLL/lymphoma 9; Ep300, E1A binding protein p300; Tcf, T-cell factor; Lef, lymphoid enhancer-binding factor 1.

Possible Homo sapiens genes, matched automatically to the figure's text: ZNRF3, CTNNB1, APC, EP300, TEF, LRP5
